# glycosyltransferase WbpX (wbpX, PA5449)

Organism: Pseudomonas aeruginosa PAO1
Location: Cytoplasmic
General function: lipopolysaccharide biosynthetic process, biosynthetic process, O antigen biosynthetic process
Specific function: transferase activity, transferring glycosyl groups, transferase activity, transferring glycosyl groups

## Gene Ontology
Function: transferase activity, transferring glycosyl groups; transferase activity, transferring glycosyl groups
Process: lipopolysaccharide biosynthetic process; biosynthetic process; O antigen biosynthetic process